Pathway figure: Depression, anxiety, and stress impair sperm quality via dysregulation of the mitochondrial PDK–PDC axis
Paper: Depression, anxiety, and stress impair sperm quality via dysregulation of the mitochondrial PDK–PDC axis. Wang Wang, et al. Reprod Biol Endocrinol. 2025;23(NA). PMC12486759, F6

Caption: Overview of metabolic reprogramming in male sperm mitochondria under depression, anxiety, and stress:Compared with those without emotional distress, the expression of PDK2 and PDK4 in male sperm mitochondria was up-regulated under depression, anxiety and stress, which inhibited PDH, inhibited glucose metabolism pathway, blocked TCA cycle and decreased ETC efficiency, fatty acid oxidation is forced up and total ATP production is reduced
